n-tetradecane
Homo sapiens, Comparative Toxicogenomics Database, MeSH C024713

Interactions in context:
- n-tetradecane results in increased expression of and results in increased secretion of CXCL8 protein (PMID 19720135)
- n-tetradecane results in increased expression of and results in increased secretion of IL1A protein (PMID 19720135)
- n-tetradecane results in increased expression of and results in increased secretion of IL6 protein (PMID 19720135)
